A biochemical reaction

Equation
5,6-Dihydro-5-fluorouracil + H2O <=> alpha-Fluoro-beta-ureidopropionic acid

Compounds
- H2O (C00001, H2O)
- 5,6-Dihydro-5-fluorouracil (C16630, C4H5FN2O2)
- alpha-Fluoro-beta-ureidopropionic acid (C16631, C4H7FN2O3)

Substrate-product pairs
- 5,6-Dihydro-5-fluorouracil / alpha-Fluoro-beta-ureidopropionic acid (RC00680)

Pathways
- Drug metabolism - other enzymes (map00983)

This reaction is 5,6-dihydro-5-fluorouracil amidohydrolase.
KEGG reaction R08227

Enzymes
- dihydropyrimidinase (EC 3.5.2.2)

Orthologs
- dihydropyrimidinase (DPYS, dht, K01464): human DPYS; Arabidopsis PYD2; E. coli hyuA
